GPIHBP1, glycosylphosphatidylinositol anchored high density lipoprotein binding protein 1 (Homo sapiens)
============================================================

Lipid-related gene in the LIPID MAPS Proteome Database (LMP003729). Gene ID 338328. UniProt Q8IV16.

Synonyms: GPI-HBP1; HYPL1D
Alternate names: glycosylphosphatidylinositol-anchored high density lipoprotein-binding protein 1; endothelial cell LPL transporter; GPI-anchored HDL-binding protein 1; GPI anchored high density lipoprotein binding protein 1
Map Location: 8q24.3
Summary: This gene encodes a capillary endothelial cell protein that facilitates the lipolytic processing of triglyceride-rich lipoproteins. The encoded protein is a glycosylphosphatidylinositol-anchored protein that is a member of the lymphocyte antigen 6 (Ly6) family. This protein plays a major role in transporting lipoprotein lipase (LPL) from the subendothelial spaces to the capillary lumen. Mutations in this gene are the cause of hyperlipoproteinemia, type 1D. Alternate splicing results in multiple transcript variants. [provided by RefSeq, Sep 2014]
Function: Plays a key role in the lipolytic processing of chylomicrons. Required for the transport of lipoprotein lipase LPL into the capillary lumen (By similarity).
Ptm: Glycosylation of Asn-78 is critical for cell surface localization and the binding of chylomicrons and lipoprotein lipase.
Similarity: Contains 1 UPAR/Ly6 domain.
Subcellular Location: Apical cell membrane ; Lipid- anchor, GPI-anchor . Basolateral cell membrane {ECO
Subunit: Binds with high affinity to high-density lipoprotein (HDL) (By similarity). Binds to lipoprotein lipase (LPL), chylomicrons and APOA5.
GO function: chylomicron binding (IDA); lipase binding (IPI); lipid binding (IEA); lipoprotein particle binding (IDA); protein transmembrane transporter activity (ISS)
GO process: cholesterol homeostasis (ISS); intracellular protein transport (ISS); positive regulation of chylomicron remnant clearance (ISS); positive regulation of lipoprotein lipase activity (IMP); protein import (ISS); protein localization to cell surface (ISS); protein stabilization (ISS); protein transmembrane transport (ISS); response to heparin (IMP); transcytosis (ISS); triglyceride homeostasis (IMP)
GO component: anchored component of external side of plasma membrane (IDA); apical plasma membrane (ISS); basolateral plasma membrane (ISS); external side of plasma membrane (IDA); high-density lipoprotein particle (IEA)
Domains: CD59 antigen; Ly-6 antigen / uPA receptor -like